Curated chemical-gene interactions, Comparative Toxicogenomics Database
Organism: Parascaris equorum

Interactions in context:
- PGP-11 SNP affects the susceptibility to the compound (PMID 23637871)

Compound: Ivermectin (MeSH D007559)
